Pathway: urea degradation
Organism: Staphylococcus epidermidis (strain ATCC 35984 / DSM 28319 / BCRC 17069 / CCUG 31568 / BM 3577 / RP62A)

Class: Nitrogen metabolism

Sub-pathway: CO(2) and NH(3) from urea (urease route)
Step 1 of 1: Urease subunit gamma, gene ureA (SERP1869), UniProt Q5HLW3, EC 3.5.1.5
  urea + 2 H2O + H(+) = hydrogencarbonate + 2 NH4(+) [RHEA:20557]
  Location: Cytoplasm
  Evidence for the pathway: by sequence model
Step 1 of 1: Urease subunit beta, gene ureB (SERP1870), UniProt Q5HLW2, EC 3.5.1.5
  urea + 2 H2O + H(+) = hydrogencarbonate + 2 NH4(+) [RHEA:20557]
  Location: Cytoplasm
  Evidence for the pathway: by sequence model
Step 1 of 1: Urease subunit alpha, gene ureC (SERP1871), UniProt Q5HLW1, EC 3.5.1.5
  urea + 2 H2O + H(+) = hydrogencarbonate + 2 NH4(+) [RHEA:20557]
  Cofactors: Ni cation
  Location: Cytoplasm
  Evidence for the pathway: by sequence model
